Protein: Msx1 (msh homeobox 1)
Organism: Mus musculus
Source: PhosphoSitePlus regulatory sites
Protein type: DNA-binding; Motility/polarity/chemotaxis
UniProt: P13297

Modified sites with a known effect (3):
- K15 sumoylation: TSLPLGVkVEDSAFA | process: cell differentiation, inhibited; transcription, inhibited | note: PIAS1 binding to MSX1 is required for inhibiting cell differentiation and transcriptional repression, but sumoylation is not required | PMID 16600910
- K133 sumoylation: LPEDALVkAESPEKL | process: cell differentiation, inhibited; transcription, inhibited | note: PIAS1 binding to MSX1 is required for inhibiting cell differentiation and transcriptional repression, but sumoylation is not required | PMID 16600910
- S136 phosphorylation: DALVKAEsPEKLDRT | process: cell cycle regulation; cell growth, induced; transcription, induced; signaling pathway regulation | note: Fgf/MAPK signaling for cell growth | PMID 33080014
